CTP biosynthesis via de novo pathway in Rickettsia bellii (strain OSU 85-389)

Class: Pyrimidine metabolism

Sub-pathway: UDP from UMP (UMPK route)
Step 1 of 1: Uridylate kinase, gene pyrH (A1I_01650), UniProt A8GV49, EC 2.7.4.22
  UMP + ATP = UDP + ADP [RHEA:24400]
  Regulation: Inhibited by UTP.
  Location: Cytoplasm
  Evidence for the pathway: by sequence model
